Reaction catalysed:
- (1S,2R,4S)-borneol + NAD(+) = (1S,4S)-camphor + NADH + H(+)
Rhea reactions: (1S,2R,4S)-borneol + NAD(+) = (1S,4S)-camphor + NADH + H(+) (RHEA:22128)

This is EC 1.1.1.227, (-)-borneol dehydrogenase.
Class: Oxidoreductases (EC 1.-.-.-) > Acting on the CH-OH group of donors (EC 1.1.-.-) > With NAD(+) or NADP(+) as acceptor (EC 1.1.1.-)
Comments:
- NADP(+) can also act, more slowly.
- Formerly EC 1.1.1.182.
